Organism: Homo sapiens
Assembly: heterodimer

Components:
- PIK3R2 (Phosphatidylinositol 3-kinase regulatory subunit beta, UniProt O00459), 1 copy
- PIK3CA (Phosphatidylinositol 4,5-bisphosphate 3-kinase catalytic subunit alpha isoform, UniProt P42336), 1 copy

EC: 2.7.1.153
Rhea reactions: RHEA:21292
Reactome: R-HSA-1806270
hu.MAP: huMAP3_05061.1
Evidence: biological system reconstruction evidence based on inference from background scientific knowledge used in manual assertion (ECO:0005547)
References: PMID 22402981, PMID 20379207, PMID 24587488

Complex: Phosphatidylinositol 3-kinase complex class IA, p110alpha/p85beta
Complex Portal accession: CPX-1917
Also called: pi3k complex class I, variant 1

Uses PI(4,5)P2 as a substrate to generate the product PI(3,4,5)P3 which initiates major signaling pathways downstream. Performs a central role in cellular signaling, mediating responses to growth factors and extracellular stimuli. Engaged by beta-1 integrin/Fak/Src to mediate signaling for the suppression of anoikis. This variant is found to be ubiquitously expressed in human cells.

Properties: PI3Ks are divided into 3 classes based on sequence homology between catalytic subunits and substrate specificity. The class I PI3Ks is further subdivided into two subclasses based on their regulatory subunits, with class IA consisting of three catalytic subunits (p110alpha (PIK3CA), beta(PIK3CB), and delta(PIK3CD)) which associate as obligate heterodimers with one of five different regulatory subunits (p85alpha (PIK3R1), p55alpha(PIK3R1), p50alpha(PIK3R1), p85beta(PIK3R2), and p55gamma(PIK3R3)) collectively referred to as p85, while the class IB consists of a single catalytic subunit, p110gamma (PIK3CG), that can associate with either of two regulatory subunits, p87 (PIK3R6) and p101(PIK3R5). The regulatory subunits maintain the catalytic subunit in an inactive state. Once RTKs are activated, the regulatory subunits binds phosphorylated sites on these receptors via its SH2 domain, leading to activation of the catalytic subunit.

Gene Ontology: negative regulation of anoikis (GO:2000811); 1-phosphatidylinositol-4-phosphate 3-kinase, class IA complex (GO:0005943)